tyramine:oxygen oxidoreductase(deaminating)(flavin-containing)
KEGG reaction R02382

Equation:
Tyramine + H2O + Oxygen <=> 4-Hydroxyphenylacetaldehyde + Ammonia + Hydrogen peroxide

Compounds:
- H2O (C00001, H2O)
- Oxygen (C00007, O2)
- Ammonia (C00014, NH3)
- Hydrogen peroxide (C00027, H2O2)
- Tyramine (C00483, C8H11NO)
- 4-Hydroxyphenylacetaldehyde (C03765, C8H8O2)

Substrate-product pairs:
- Tyramine / 4-Hydroxyphenylacetaldehyde (RC00062)
- Oxygen / Hydrogen peroxide (RC02755)

Pathways:
- Tyrosine metabolism (map00350)
- Metabolic pathways (map01100)

Enzymes:
- primary-amine oxidase (EC 1.4.3.21)
- monoamine oxidase (EC 1.4.3.4)
- 1.4.99.5 glycine dehydrogenase (cyanide-forming) (EC 1.4.9.2)
- (EC 1.4.3.-)

Orthologs:
- monoamine oxidase (MAO, aofH, K00274): human MAOA, MAOB
- primary-amine oxidase (AOC3, AOC2, K00276): human AOC2, AOC3; Arabidopsis AT1G31670, AT1G31690, AT1G31710, CuAO1, AT2G42490, AT3G43670, AT4G12290, AO1; E. coli tynA
- aralkylamine dehydrogenase light chain (aauA, K13371)
- aralkylamine dehydrogenase heavy chain (aauB, K13372)
- tyramine oxidase subunit A (tynA, K25271)
- tyramine oxidase subunit B (tynB, K25272)

Cross-references:
- RHEA: 30594
